ath-miR167b
Arabidopsis thaliana, miRTarBase

Repressed targets (1):
- ARF8, auxin response factor 8: 5'RACE (Functional MTI (Weak)), PMID 12586064
